# C1c-C4a:C1c-*:C2b+O1a-C2b+O4a
KEGG reaction class RC01266 (atom-type changes at the reaction centre, the different atoms and the matched atoms)

## Substrate-product pairs
  Hexadecenal / Sphingosine 1-phosphate

## Reactions
  Sphingosine 1-phosphate <=> Ethanolamine phosphate + Hexadecenal (R06516)

## Orthologs
  sphinganine-1-phosphate aldolase [EC:4.1.2.27] (K01634)
